Reaction: Beta glucan-taurocholic acid complex (MNXM164590) [side 1] = Beta glucan-taurocholic acid complex (MNXM164590) [side 2]
Mass and charge balanced. Transport between compartments.

The same reaction in each source database:
- BiGG: Beta glucan-taurocholic acid complex [model boundary] = Beta glucan-taurocholic acid complex [extracellular]

Names: Exchange reaction for beta glucan-taurocholic acid complex

Source identifiers: BiGG EX_gltcho_e
MetaNetX MNXR142979
